Organism: Homo sapiens

Regulation collected from pathway and interaction resources:
1. AR (Androgen receptor) regulates transcription of [this gene product] [HTRIdb; PMID 20610535]

Target: C16orf96
Identifier: A6NNT2
Protein name: Uncharacterized protein C16orf96